# CD2285 regulon

Organism: Clostridium difficile 630
Source: RegPrecise 3
Regulator type: Transcription factor
Size: 4 genes in 3 operons
Method: comparative genomics reconstruction; positions are relative to the first gene's start codon

Regulated operons:
- azlC-CD2287. Site: TAATTGTAT-(3)-ACACAATAT at -280 (score 8). Genes: azlC (CD2286): Branched-chain amino acid transport protein azlC; CD2287: Integral membrane protein.
- racX. Site: TAATTGTAC-(3)-ATACAATTT at -108 (score 8.7). Genes: racX (CD2254): Uncharacterized protein YgeA of aspartate/glutamate/hydantoin racemase family.
- CD2285. Site: AAATTGTAT-(3)-GTACAATTA at -41 (score 8.7). Genes: CD2285 (CD2253): Transcriptional regulator, GntR family.

Regulator family: GntR/MocR
Regulator locus tag: CD2285, CD2253
Regulog: CD2285 - Clostridia-2
